Possible Homo sapiens genes, matched automatically to the figure's text: MAEA

Caption: Key genes of the pathways channeling sucrose and glycerol into the glycolytic pathway of Bacillus sp.
Paper: Genome and transcriptome analysis of Bacillus velezensis BS‐37, an efficient surfactin producer from glycerol, in response to d‐/l‐leucine. Dayuan Zhou, et al. Microbiologyopen. 2019 Aug;8(8):e00794. PMC6692528, F3
Pathway figure: Key genes of the pathways channeling sucrose and glycerol into the glycolytic pathway of Bacillus sp
